A KEGG ortholog group

Pathways
Cationic antimicrobial peptide (CAMP) resistance (map01503)
ABC transporters (map02010)
Two-component system (map02020)
Staphylococcus aureus infection (map05150)

Modules
Cationic antimicrobial peptide (CAMP) resistance, VraFG transporter (M00730)

Functional classification
KEGG Orthology (KO) > Brite Hierarchies > Protein families: signaling and cellular processes > Transporters
KEGG Orthology (KO) > Brite Hierarchies > Protein families: signaling and cellular processes > Antimicrobial resistance genes
Transporters > ABC transporters, prokaryotic type > ABC-2 type and other transporters > Cationic antimicrobial peptide transporter
Antimicrobial resistance genes > Gene sets > CAMP resistance modules > Cationic antimicrobial peptide (CAMP) resistance, VraFG transporter

Name of this ortholog: cationic antimicrobial peptide transport system permease protein
KEGG ortholog K19080
Symbol: vraG

Cross-references
COG: COG0577
TC: 3.A.1.134.7

References
Meehl M et al. Interaction of the GraRS two-component system with the VraFG ABC transporter to support vancomycin-intermediate resistance in Staphylococcus aureus. Antimicrob Agents Chemother 51:2679-89 (2007) doi:10.1128/AAC.00209-07
Yang SJ et al. The Staphylococcus aureus two-component regulatory system, GraRS, senses and confers resistance to selected cationic antimicrobial peptides. Infect Immun 80:74-81 (2012) doi:10.1128/IAI.05669-11
